Organism: Caulobacter sp. (strain K31)

Sub-pathway: L-valine from pyruvate
Step 2 of 4: Ketol-acid reductoisomerase (NADP(+)), gene ilvC (Caul_3381), UniProt B0T4Y1, EC 1.1.1.86
  (2R)-2,3-dihydroxy-3-methylbutanoate + NADP(+) = (2S)-2-acetolactate + NADPH + H(+) [RHEA:22068]
  (2R,3R)-2,3-dihydroxy-3-methylpentanoate + NADP(+) = (S)-2-ethyl-2-hydroxy-3-oxobutanoate + NADPH + H(+) [RHEA:13493]
  Cofactors: Mg(2+)
  Function: Involved in the biosynthesis of branched-chain amino acids (BCAA). Catalyzes an alkyl-migration followed by a ketol-acid reduction of (S)-2-acetolactate (S2AL) to yield (R)-2,3-dihydroxy-isovalerate. In the isomerase reaction, S2AL is rearranged via a Mg-dependent methyl migration to produce 3-hydroxy-3-methyl-2-ketobutyrate (HMKB). In the reductase reaction, this 2-ketoacid undergoes a metal-dependent reduction by NADPH to yield (R)-2,3-dihydroxy-isovalerate.
  Evidence for the pathway: by sequence model

Pathway: L-valine biosynthesis (amino-acid biosynthesis) in Caulobacter sp. (strain K31).
